# DVU0057 regulon

Organism: Desulfovibrio vulgaris Hildenborough
Source: RegPrecise 3
Regulator type: Transcription factor
Size: 7 genes in 1 operons
Method: comparative genomics reconstruction; positions are relative to the first gene's start codon

Regulated operons:
- DVU0057-DVU0058-DVU0059-acrA-acrB-oprM-DVU0063. Site: GTTTCAAACAAGGGTTGAAAC at -31 (score 6.7). Genes: DVU0057: Transcriptional regulator, TetR family; DVU0058: efflux transporter, RND family, MFP subunit; DVU0059: AcrB/AcrD/AcrF family protein; acrA (DVU0060): efflux transporter, RND family, MFP subunit; acrB (DVU0061): RND efflux system, inner membrane transporter CmeB; oprM (DVU0062): RND efflux system, outer membrane lipoprotein, NodT family; DVU0063: Transcriptional regulator, MarR family.

Regulator family: TetR
Regulator locus tag: DVU0057
Regulog: DVU0057 - Desulfovibrionales
